MNXR147309: cellobiose epimerase

Reaction: Cellobiose (MNXM726891) = G01630 (MNXM738881)
Not balanced or not checked.
Compounds:
- Cellobiose (MNXM726891; keggG:G00289)
- G01630 (MNXM738881; keggG:G01630)
EC numbers: 5.1.3.11 (cellobiose epimerase)

The same reaction in each source database:
- KEGG R06245: Cellobiose <=> G01630
